Recent Development of the Molecular and Cellular Mechanisms of Hydrogen Sulfide Gasotransmitter
Recent Development of the Molecular and Cellular Mechanisms of Hydrogen Sulfide Gasotransmitter. Jianyun Liu, et al. Antioxidants (Basel). 2022 Sep;11(9):1788. PMC9495975, F5

MAPK signaling pathway. H2S donors (NaHS and GYY4137) regulate MAPK activation, as shown in red [,,]. Created with BioRender.com.

Automatic matches of the figure's words to Homo sapiens gene names (unchecked): AIMP2, ANGPT1, ANGPT2, ANGPT4, AREG, BDNF, CSF1, EFNA1, EFNA2, EFNA3, EFNA4, EFNA5, EGF, EREG, FGF1, FGF10, FGF16, FGF17, FGF18, FGF19, FGF2, FGF20, FGF21, FGF22, FGF23, FGF3, FGF4, FGF5, FGF6, FGF7, FGF8, FGF9, FLT3LG, HGF, IGF1, IGF2, INS, KITLG, NGF, NTF3, NTF4, PDGFA, PDGFB, PDGFC, PDGFD, PGF, TGFA, VEGFA, VEGFB, VEGFC, VEGFD, KRAS, HRAS, NRAS, AKT1, RAC1, RAC2, RAC3, RHOG, RHO, RHOD, RHOA, RHOB, RHOC, MAP3K1, MAP3K2, MAP3K3, MAP3K4, MAP3K5, MAP3K6, MAP3K7, MAP3K8, MAP3K9, MAP3K10, MAP3K11, MAP3K12, MAP3K13, MAP3K14, MAP3K15, MAP3K19, MAP3K20, MAP3K21, ARAF, BRAF, RAF1, TAOK1, TAOK2, TAOK3, MAPK1, MAPK3, MAPK11, MAPK12, MAPK13, MAPK14, MAPK8, MAPK9, MAPK10, CRK, GRAP2, AHSA1, POLDIP2, EPHB2, ALYREF, MYC, JUN, CREB1, CREB3, CREB5, CREB3L1, CREB3L2, CREB3L3, CREB3L4, CREM, ATF1, ATF2
